Relations of Homo sapiens TCHHL1 in Comparative Toxicogenomics Database, through Pathway Commons
Pathway Commons computed the links between genes from records about chemicals. Many just mean that two genes share a chemical or a treatment in the cited papers.

TCHHL1 is affected by CGP 52608 [PMID 28238834]; aflatoxin B1 [PMID 27153756]; benzo[a]pyrene [PMID 27901495]; bisphenol A [PMID 31601247]; malathion [PMID 37047231]; sodium arsenite [PMID 34032870, 37682722].
TCHHL1 is in a complex with RORA.